MocR regulon
Rhizobium etli CFN 42, RegPrecise 3

Biological process: Rhizopine catabolism
Effector: rhizopine
Regulator family: LacI
Regulator locus tag: RHE_PE00447
Regulog: MocR - Rhizobiales
Regulator type: Transcription factor
Size: 4 genes in 2 operons
Method: comparative genomics reconstruction; positions are relative to the first gene's start codon

Regulated operons:
Operon mocD-mocE-mocF
  Site: TTTGATAGATTACATCAAG at -81 (score 5.8)
  mocD (RHE_PE00446): putative hydrocarbon oxygenase MocD
  mocE (RHE_PE00445): putative Rieske-like ferredoxin MocE
  mocF (RHE_PE00444): putative ferredoxin reductase protein MocF
Operon mocR
  Site: CTTGATGTAATCTATCAAA at -67 (score 5.8)
  mocR (RHE_PE00447): Transcriptional regulator, LacI family
